CTF1 signaling pathway involving IL6ST-LIFR receptor complex (human)
Organism: Homo sapiens
Type: Gene Ontology causal activity model
mouse CTF1-coIP in human cell, which evidence code?
Gene products: CTF1, IL6ST, JAK1, JAK2, LIFR, STAT3

Activities in causal order:
1. cytokine activity, enabled by CTF1 [sequence similarity: PMID 9030543]
   input: IL6ST [PMID 9030543]; LIFR [PMID 9030543]
   occurs in: extracellular region [PMID 9030543]
   part of: oncostatin-M-mediated signaling pathway [PMID 9030543]
   directly positively regulates (+) step 2 (type II oncostatin-M receptor complex oncostatin-M receptor activity) [direct assay: PMID 9030543]

2. oncostatin-M receptor activity, enabled by type II oncostatin-M receptor complex (made of IL6ST, LIFR) [direct assay: PMID 9030543]
   input: JAK1 [PMID 8272873, PMID 9030543]; JAK2 [PMID 8272873, PMID 9030543]
   occurs in: plasma membrane [PMID 39532904]
   part of: cytokine-mediated signaling pathway [PMID 9030543]
   directly positively regulates (+) step 4 (JAK1 protein tyrosine kinase activity) [direct assay: PMID 8272873, PMID 9030543]; step 3 (JAK2 protein tyrosine kinase activity) [direct assay: PMID 8272873, PMID 9030543]

3. protein tyrosine kinase activity, enabled by JAK2 [direct assay: PMID 9618263]
   input: STAT3 [PMID 9030543, PMID 9618263]
   occurs in: cytoplasmic side of plasma membrane [PMID 8272873]
   part of: cell surface receptor signaling pathway via JAK-STAT (part of cytokine-mediated signaling pathway) [PMID 9030543]
   directly positively regulates (+) step 5 (STAT3 DNA-binding transcription factor activity, RNA polymerase II-specific) [direct assay: PMID 9030543, PMID 9618263]

4. protein tyrosine kinase activity, enabled by JAK1 [direct assay: PMID 1848670]
   input: STAT3 [PMID 32750333, PMID 9030543]
   occurs in: cytoplasmic side of plasma membrane [PMID 1848670]
   part of: cell surface receptor signaling pathway via JAK-STAT (part of cytokine-mediated signaling pathway) [PMID 9030543]
   directly positively regulates (+) step 5 (STAT3 DNA-binding transcription factor activity, RNA polymerase II-specific) [direct assay: PMID 1848670, PMID 9030543]

5. DNA-binding transcription factor activity, RNA polymerase II-specific, enabled by STAT3 [direct assay: PMID 32929201]
   occurs in: nucleus [PMID 16285960]
   part of: cytokine-mediated signaling pathway [PMID 9030543]